Mechanism diagram of calyx tube shedding based on transcriptomics
Comprehensive Physiology, Cytology, and Transcriptomics Studies Reveal the Regulatory Mechanisms Behind the High Calyx Abscission Rate in the Bud Variety of Korla Pear (Pyrus sinkiangensis ‘Xinnonglinxiang’). Xian’an Yang, et al. Plants (Basel). 2024 Dec;13(24). PMC11677287, F14

Mechanism diagram of calyx tube shedding based on transcriptomics. In the six hormone signal transduction pathways and two cell wall hydrolase activity functional pathways, the closer the color is to red, the higher the gene expression is

Text mining of the figure suggests these Homo sapiens genes: SFRP4, ZFP36L1, ETF1, TFAP2C, ZFP36L2, TGFB1, IFT122, TBX1, CDKN2A, TMEM37, ZNF346, RMND5B, RMND5A, TF, MPEG1, TUBE1
